beta-Estradiol 17-acetate
KEGG compound C15228
Also called: Estra-1,3,5(10)-triene-3,17beta-diol 17-acetate; 17beta-Acetylestradiol

[Properties]
Formula: C20H26O3
Exact mass: 314.1882
Mol weight: 314.42

[Cross-references]
PubChem: 17396225
NIKKAJI: J396.239C
